APOA5: pathway-derived functional interactions
Reactome functional interaction network. Organism: Homo sapiens.

APOA5 acts on [activation] APOA1, APOA2, APOA4, APOB, APOE, GPIHBP1, LPL.
APOA5 acts on and is acted on by [activation, catalysis, same complex, shared input] FAM20C.
APOA5 acts on and is inhibited (-) by [activation, inhibition] APOC3.
APOA5 is acted on by [activation] FAM20A.
APOA5 is functionally linked, without direction, to [same reaction] APOC2.